Gibberellin A9 (cpd08661) in ModelSEED biochemistry

formula C19H23O4, charge -1, mass 315.0; SMILES C=C1C[C@]23C[C@H]1CC[C@H]2[C@@]12CCC[C@](C)(C(=O)O1)[C@H]2[C@@H]3C(=O)[O-]; InChIKey MHVYWTXXZIFXDT-PKZSZHAESA-M

Synonyms: C19 skeleton; C19-GA skeleton; C19-GAs; C19-gibberellin skeleton; GA9

KEGG C11863; MetaCyc CPD1F-134

Formed in:
- Gibberellin A24 => CO2 + Gibberellin A9 (rxn04199, EC 1.14.11.12)
- NADPH + O2 + Gibberellin A12 => NADP + CO2 + 4 H+ + Gibberellin A9 (rxn24334, EC 1.14.-.-)
- O2 + 2-Oxoglutarate + Gibberellin A24 => 2 CO2 + Succinate + H+ + Gibberellin A9 (rxn26511, EC 1.14.11.-)
- 4 O2 + Gibberellin A12 + 4 Reduced flavin <=> 6 H2O + CO2 + 3 H+ + Gibberellin A9 + 4 Flavin (rxn42306)
Consumed in:
- Gibberellin A9 <=> Gibberellin 20 (rxn04205)
- O2 + 2-Oxoglutarate + Gibberellin A9 => CO2 + Succinate + Gibberellin A4 (rxn04209, EC 1.14.11.-, 1.14.11.15)
- O2 + 2-Oxoglutarate + Gibberellin A9 => CO2 + Succinate + Gibberellin A51 (rxn04210, EC 1.14.11.-, 1.14.11.13)
- Gibberellin A9 <=> 2 H+ + 2,3-Dehydro-gibberellin A9 (rxn04222, EC 1.14.11.-)
- S-Adenosyl-L-methionine + Gibberellin A9 <=> S-Adenosyl-homocysteine + GA9 methyl ester (rxn21726, EC 2.1.1.-, 2.1.1.275)
- O2 + H+ + Gibberellin A9 + NADH-P-OR-NOP <=> H2O + 16alpha, 17-epoxy GA9 + NAD-P-OR-NOP (rxn21766, EC 1.14.-.-)
- O2 + Gibberellin A9 + Donor-H2 <=> 2 H2O + Acceptor + GA120 (rxn24335, EC 1.3.3.-)
- O2 + Gibberellin A9 + Donor-H2 <=> H2O + Acceptor + GA40 (rxn24343, EC 1.14.11.-)
- O2 + 2-Oxoglutarate + Gibberellin A9 => CO2 + Succinate + GA4 (rxn31002)
- 70 O2 + 89 2-Oxoglutarate + 70 Gibberellin A9 => 70 CO2 + 70 Succinate + 75 Gibberellin A4 (rxn31505)
- 70 O2 + 89 2-Oxoglutarate + 70 Gibberellin A9 => 70 CO2 + 70 Succinate + 75 Gibberellin A51 (rxn31506)
- NADPH + O2 + H+ + Gibberellin A9 => H2O + NADP + 16alpha, 17-epoxy GA9 (rxn37071, EC 1.14.-.-)
- NADH + O2 + H+ + Gibberellin A9 => H2O + NAD + 16alpha, 17-epoxy GA9 (rxn37072, EC 1.14.-.-)
- S-Adenosyl-L-methionine + Gibberellin A9 <=> S-Adenosyl-homocysteine + Methyl gibberellin A9 (rxn40244, EC 2.1.1.275)
- O2 + Gibberellin A9 + Reduced flavin <=> H2O + H+ + Flavin + 16alpha, 17-epoxy GA9 (rxn46799)